Oxidative phosphorylation in Sungouiella intermedia
Subsystem of sintGEM, a genome-scale metabolic model of Sungouiella intermedia. It holds 11 reactions and 23 genes.

1. ATPase, cytosolic, EC 3.6.1.5, 3.6.3.6
   ATP [cytoplasm] + H2O [cytoplasm] → ADP [cytoplasm] + H+ [extracellular] + phosphate [cytoplasm]
   Genes: YER005W
   Evidence: PMID 10409709

2. Heme O synthase, EC 2.5.1.-
   farnesyl diphosphate + ferroheme b + H2O → diphosphate + heme o  (mitochondrion)
   Genes: YPL172C
   Evidence: PMID 11788607

3. inorganic diphosphatase, EC 3.6.1.1
   diphosphate + H2O → H+ + 2 phosphate  (cytoplasm)
   Genes: YBR011C
   Evidence: PMID 8224193

4. inorganic diphosphatase, EC 3.6.1.1
   diphosphate + H2O → H+ + 2 phosphate  (mitochondrion)
   Genes: YMR267W
   Evidence: PMID 1648084

5. succinate dehydrogenase (ubiquinone-6), EC 1.3.5.1
   succinate + ubiquinone-6 ⇌ fumarate + ubiquinol-6  (mitochondrion)
   Genes: (YDR178W and YKL148C and YKL141W and YLL041C) or (YDR178W and YKL148C and YKL141W and YLL041C)
   Evidence: PMID 9929002

6. B-ketoacyl-ACP synthase (3-oxo-hexanoyl-ACP), EC 2.3.1.41
   carboxyacetyl-ACP + H+ + butanoyl-ACP → CO2 + ACP1 + 3-oxo-hexanoyl-ACP  (mitochondrion)
   Genes: (YER061C and YKL192C) or (YER061C and YKL192C)
   Evidence: PMID 8412701

7. acetyl-CoA ACP transacylase
   acetyl-CoA + ACP1 ⇌ acetyl-ACP + CoA  (mitochondrion)
   Genes: YKL192C or YKL192C
   Evidence: PMID 15387819

8. B-ketoacyl-ACP synthase (acetoacetyl-ACP), EC 2.3.1.41
   acetyl-ACP + carboxyacetyl-ACP + H+ → CO2 + ACP1 + acetoacetyl-ACP  (mitochondrion)
   Genes: (YER061C and YKL192C) or (YER061C and YKL192C)
   Evidence: PMID 8412701

9. B-ketoacyl-ACP synthase (3-oxo-octanoyl-ACP), EC 2.3.1.41
   carboxyacetyl-ACP + H+ + hexanoyl-ACP → CO2 + ACP1 + 3-oxo-octanoyl-ACP  (mitochondrion)
   Genes: (YER061C and YKL192C) or (YER061C and YKL192C)
   Evidence: PMID 8412701

10. V-ATPase, Golgi, EC 3.1.-.-, 3.6.3.14
   ATP [cytoplasm] + H+ [cytoplasm] + H2O [cytoplasm] → ADP [cytoplasm] + 2 H+ [Golgi] + phosphate [cytoplasm]
   Genes: (YBR127C and YDL185W and YEL027W and YEL051W and YGR020C and YHR026W and YHR039C-A and YKL080W and YLR447C and YMR054W and YOR332W and YPL234C and YPR036W) or (YBR127C and YDL185W and YEL027W and YEL051W and YGR020C and YHR026W and YHR039C-A and YKL080W and YLR447C and YMR054W and YOR332W and YPL234C and YPR036W)
   Evidence: PMID 11278748, 11836511

11. V-ATPase, vacuole, EC 3.1.-.-, 3.6.3.14
   ATP [cytoplasm] + H+ [cytoplasm] + H2O [cytoplasm] → ADP [cytoplasm] + 2 H+ [vacuole] + phosphate [cytoplasm]
   Genes: (YBR127C and YDL185W and YEL027W and YEL051W and YGR020C and YHR026W and YHR039C-A and YKL080W and YLR447C and YMR054W and YOR332W and YPL234C and YPR036W) or (YBR127C and YDL185W and YEL027W and YEL051W and YGR020C and YHR026W and YHR039C-A and YKL080W and YLR447C and YMR054W and YOR332W and YPL234C and YPR036W)
   Evidence: PMID 11278748, 11836511

Genes: YKL192C, YER005W, YPL172C, YBR011C, YMR267W, YDR178W, YKL148C, YKL141W, YLL041C, YER061C, YBR127C, YDL185W, YEL027W, YEL051W, YGR020C, YHR026W, YHR039C-A, YKL080W, YLR447C, YMR054W, YOR332W, YPL234C, YPR036W